Nizatidine
Homo sapiens, Comparative Toxicogenomics Database, MeSH D016567

Nizatidine results in increased expression of protein:
- CALCA, TAC1 (PMID 12495560)

Effects on cell and tissue processes:
- Nizatidine promotes the reaction [Atenolol results in decreased regulation of heart rate], in Heart (PMID 1676392)
- Nizatidine results in decreased regulation of heart rate, in Heart (PMID 1676392)
